L-arginine biosynthesis in Synechococcus sp. (strain JA-3-3Ab) (Cyanobacteria bacterium Yellowstone A-Prime)

Class: Amino-acid biosynthesis

Sub-pathway: L-arginine from L-ornithine and carbamoyl phosphate
Step 2 of 3: Argininosuccinate synthase, gene argG (CYA_0710), UniProt Q2JWE1, EC 6.3.4.5
  L-citrulline + L-aspartate + ATP = 2-(N(omega)-L-arginino)succinate + AMP + diphosphate + H(+) [RHEA:10932]
  Location: Cytoplasm
  Evidence for the pathway: by sequence model
Step 3 of 3: Argininosuccinate lyase, gene argH (CYA_0103), UniProt Q2JXY9, EC 4.3.2.1
  2-(N(omega)-L-arginino)succinate = fumarate + L-arginine [RHEA:24020]
  Location: Cytoplasm
  Evidence for the pathway: by sequence model

Sub-pathway: N(2)-acetyl-L-ornithine from L-glutamate
Step 2 of 4: Acetylglutamate kinase, gene argB (CYA_0310), UniProt Q2JXF5, EC 2.7.2.8
  N-acetyl-L-glutamate + ATP = N-acetyl-L-glutamyl 5-phosphate + ADP [RHEA:14629]
  Location: Cytoplasm
  Function: Catalyzes the ATP-dependent phosphorylation of N-acetyl-L-glutamate.
  Evidence for the pathway: by sequence model
